Simplified model for the symbiotic signaling pathway in legumes
A gene-based map of the Nod factor-independent Aeschynomene evenia sheds new light on the evolution of nodulation and legume genomes. Clémence Chaintreuil, et al. DNA Res. 2016 Aug;23(4):365-376. PMC4991833, F4

Simplified model for the symbiotic signaling pathway in legumes. Symbiotic genes identified in M. truncatula and L. japonicus are listed and classified in main symbiotic functions., Putative orthologs were searched in the Illumina transcriptome of the two mapping parents. Those that could not be identified are between parentheses. Genes highlighted in bold characters are those which were demonstrated to be involved in the Nod-independent nodulation process in A. evenia.,

Possible Homo sapiens genes, matched automatically to the figure's text: NUP85, NUP133, NIN, LATD
